afimoxifene
organism not stated, Comparative Toxicogenomics Database, MeSH C016601

Afimoxifene binds to protein:
- AR (PMID 25349334)

Interactions in context:
- CYP2D6 protein results in increased abundance of afimoxifene (PMID 26530625)
- [CYP2D6 protein results in increased hydroxylation of Tamoxifen] which results in increased abundance of afimoxifene (PMID 26530625)
- afimoxifene binds to and results in decreased activity of ESR1 protein (PMID 19427779)
- afimoxifene binds to and results in decreased activity of ESRRG protein (PMID 16515477)
